Pathway figure: HMGB1/TLR4 and IL-1B/IL-1R1 Signaling Pathways in Epilepsy
Paper: Role of HMGB1/TLR4 and IL-1β/IL-1R1 Signaling Pathways in Epilepsy. Shaohui Zhang, et al. Front Neurol. 2022;13:904225. PMC9274112, F3
Automatic matches of the figure's words to Homo sapiens gene names (unchecked): TLR4, MYD88, TRAF6
Automatic matches of the figure's words to Mus musculus gene names (unchecked): Od, Tlr4, Myd88, Traf6

Caption: Schematic of interaction of HMGB1/TLR-4 and IL-1β/IL-1R pathway in epilepsy. This figure shows the interaction between HMGB1/TLR-4 and the IL-1β/IL-1R pathway during their activation, secretion, and receptor combinations, and in the epileptogenic mechanism. BBB, blood–brain barrier; DAMP, danger-associated molecular patterns; FCD, focal cortical dysplasia; IL-1β, interleukin-1β; IL-1R, interleukin-1receptor; HMGB1, high mobility group box1; IL-1β, interleukin-1β; MyD88, myeloid differentiation factor 88; NMDAR, N-methyl-D-aspartic acid receptor; NF-κB, nuclear factors κB; PAMP, pathogen-associated molecular patterns; PRR, pattern recognition receptors; TLR, toll-like receptor; TSC, tuberous sclerosis complex.
